DGKB (diacylglycerol kinase, beta 90kDa)
Signalling relations curated in SPIKE. Organism: Homo sapiens.

- Interacts with: PCDHB5 (Y2H) [PMID 17145710, 17353931]; KRT31 (Y2H) [PMID 17145710, 17353931]